Relations of Homo sapiens MIR506 in Comparative Toxicogenomics Database, through Pathway Commons

MIR506 is affected by benzo[a]pyrene [PMID 27901495]; benzo[a]pyrene diol epoxide I [PMID 21726609]; progesterone [PMID 22950660].